ε-Poly-L-lysine biosynthetic gene cluster from Epichloe festucae (MIBiG BGC0002174)

Organism: Epichloe festucae (NCBI taxon 35717)
Biosynthetic class: NRPS, Type I
Locus: LC517046.1
Annotation: completeness unknown, quality questionable.

Compounds
- ε-Poly-L-lysine: bioactivity: antibacterial at 3.9 µg/mL, antifungal at 3.0 mg/mL

Genes, in cluster order
- epls (BBU42014.1): e-poly-L-lysine synthetase. predicted role: biosynthetic; domain order AMP-binding - PCP - TIGR02353

References: PMID 32106587, doi:10.3390/molecules25051032, doi:10.1039/c5ra10393b, doi:10.3389/fmicb.2022.908541